Reaction: H2O + Ac-Tyr-OEt <-> Ethanol + N-Acetyl-L-tyrosine (SABIO-RK)

Bacillus alcalophilus: Serine endopeptidases (EC 3.4.21), P27693. Source: Kinetic and molecular properties of Bacillus subtilis IBTC-3 subtilisin (PMID 15649780).
  H2O + Ac-Tyr-OEt => N-Acetyl-L-tyrosine + Ethanol; rate law Michaelis-Menten; pH 8, 30 °C; kcat 5.33 s^-1, concentration(unknown compound) 1e-11 mol, Km(Ac-Tyr-OEt) 4e-05 M, kcat/Km(Ac-Tyr-OEt) 1.24e+05 M^-1 s^-1, concentration(Ac-Tyr-OEt) 5e-05 to 0.00075 M
  N-Acetyl-L-tyrosine + Ethanol => Ac-Tyr-OEt + H2O; rate law Michaelis-Menten; pH 8, 30 °C; kcat 0.26 s^-1, concentration(N-Acetyl-L-tyrosine) 0.0025 to 0.02 M, kcat/Km(N-Acetyl-L-tyrosine) 350 M^-1 s^-1, concentration(unknown compound) 2e-05 g, Km(N-Acetyl-L-tyrosine) 0.00075 M
Bacillus subtilis: subtilisin (EC 3.4.21.62). Source: Kinetic and molecular properties of Bacillus subtilis IBTC-3 subtilisin (PMID 15649780).
  Ac-Tyr-OEt + H2O => N-Acetyl-L-tyrosine + Ethanol; rate law Michaelis-Menten; pH 8, 30 °C; concentration(unknown compound) 3e-11 mol, concentration(Ac-Tyr-OEt) 5e-05 to 0.00075 M, kcat/Km(Ac-Tyr-OEt) 1260 M^-1 s^-1, kcat 0.47 s^-1, Km(Ac-Tyr-OEt) 0.00037 M
  N-Acetyl-L-tyrosine + Ethanol => Ac-Tyr-OEt + H2O; rate law Michaelis-Menten; pH 8, 30 °C; kcat/Km(N-Acetyl-L-tyrosine) 25 M^-1 s^-1, kcat 0.1 s^-1, Km(N-Acetyl-L-tyrosine) 0.004 M, concentration(unknown compound) 3.5e-05 g, concentration(N-Acetyl-L-tyrosine) 0.0025 to 0.02 M